Text mining of the figure suggests these Homo sapiens genes: AR, SHBG, ERG, TMPRSS2

Caption: AR pathway in hormone-dependent prostate cancer cells. Under normal physiological conditions, the synthesis of androgens takes place in the Leydig cells of the testicles and in the zona reticularis of the adrenal gland. Testosterone, the prototypical androgenic steroid hormone, circulates in the bloodstream, bound to sex hormone-binding globulin (SHBG) or as free testosterone. Upon reaching the prostate cell, testosterone dissociates from SHBG and transverses the cellular membrane via diffusion. The enzymatic conversion of testosterone to DHT is mediated by 5a-reductase. Following binding with DHT, the androgen receptor (AR) dissociates from the heat shock protein (HSP). The DHT-AR complex undergoes conformational changes and is translocated within the nucleus, where it dimerizes. p300 acts as histone acetyltransferase (HAT) promoting the formation of euchromatin, which facilitates the binding of the DHT-AR dimer to the androgen-responsive elements (ARE) in the promoter region of the TMPRSS2 gene. In addition, p300 functions as a co-activator, enhancing gene transcription and resulting in the overexpression of the ERG oncogene. Created with BioRender.com. (Created on 30 March 2023).
Paper: Unravelling the Role of P300 and TMPRSS2 in Prostate Cancer: A Literature Review. Charitomeni Gioukaki, et al. Int J Mol Sci. 2023 Jul;24(14):11299. PMC10379122, F1
Pathway figure: Unravelling the Role of P300 and TMPRSS2 in Prostate Cancer: A Literature Review
